# TTL
Organism: Homo sapiens
Identifier: Q8NG68
Protein name: Tubulin--tyrosine ligase

Regulation collected from pathway and interaction resources:
STMN1 (Stathmin) inhibits TTL [SIGNOR; PMID 23624152]
FOXP3 (Forkhead box protein P3) regulates transcription of TTL [HTRIdb; PMID 20554955]

Intercellular roles and location: intracellular